# The Drug/Metabolite Transporter (DMT) Superfamily (TC 2.A.7) (part 4 of 5)

Transporter Classification Database family. Class 2: Electrochemical Potential-driven Transporters; subclass 2.A: Porters (uniporters, symporters, antiporters). Superfamily: Drug/Metabolite Transporter (DMT) Superfamily. 394 transport systems.

2.A.7.15.3  Endoplasmic reticulum (ER)/Golgi antiporter for UDP-glucuronic acid, UDP-N-acetylglucosamine and possibly UDP-xylose in exchange for UDP, Fringe connection (Frc) Essential for several signalling pathways including heparan sulfate and Fringe-dependent signalling (Selva et al. 2001). Involved in glycosylation and processing of Notch (Goto et al. 2001).
Example: Frc of Drosophila melanogaster (Q95YI5) [Animals]
Substrates: UDP-N-acetyl-alpha-D-galactosamine 4-sulfate, UDP-alpha-D-xylose
Protein: frc (Q95YI5) - UDP-sugar transporter UST74c - Drosophila melanogaster (Fruit fly) - 10 TMS - Golgi apparatus membrane / Multi-pass membrane protein
PMIDs: 11533661, 10731132, 12537572, 12537569, 18327897
Pfam: PF03151

2.A.7.15.4  The UDP glucuronate/UDP-N-acetylgalactosamine transporter, Slc35D1; responsible for Schneckenbecken dysplasia in humans (Hiraoka et al., 2007). Congenital disorders of glycosylation (CDGs) are a heterogeneous group of disorders with impaired glycosylation of proteins and lipids. These conditions have multisystemic clinical manifestations, resulting in gradually progressive complications including skeletal involvement and reduced bone mineral density (Lipiński et al. 2021).
Example: SLC35D1 of Homo sapiens [Animals]
Substrates: UDP-N-acetyl-alpha-D-galactosamine 4-sulfate, UDP-alpha-D-glucuronic acid
Protein: SLC35D1 (Q9NTN3) - Nucleotide sugar transporter SLC35D1 - Homo sapiens (Human) - 10 TMS - Endoplasmic reticulum membrane / Multi-pass membrane protein
OMIM: 269250, 610804
PMIDs: 11322953, 9039502, 14702039, 16710414, 15489334, 17952091
Pfam: PF03151

2.A.7.15.5  The putative Golgi nucleotide-sugar transporter SLC35D3 (416aas, 10 TMSs) (Chintala et al. 2007). SLC35D3 regulates tissue-specific autophagy and plays an important role in the increased autophagic activity required for the survival of subsets of dopaminergic neurons (Wei et al. 2016). SLC35D3 silenced cells show increased expression of genes related to fat synthesis, and increased deposition of intramuscular fat, an abundance of lipid droplets, and an increased level of free fatty acid in the culture medium. In contrast, the siRNA decreased the expression of genes involved in fat catabolism (Li et al. 2020), suggesting a role in the transport of fatty acids or their derivatives. It may play a role during porcine intramuscular preadipocyte differentiation (Li et al. 2020).
Example: SLC35D3 of Homo sapiens [Animals]
Substrates: UDP-sugar
Protein: SLC35D3 (Q5M8T2) - Solute carrier family 35 member D3 - Homo sapiens (Human) - 10 TMS - Membrane / Multi-pass membrane protein
PMIDs: 14702039, 14574404, 15489334
Pfam: PF03151

Subfamily 2.A.7.16: The GDP-fucose Transporter (GFT) Family

2.A.7.16.1  The GDP-fucose transporter (GFT) (defective in human leukocyte adhesion disease II) (SLC35C1) (Zhang et al. 2012). SLC35A1 and SLC35C1, have been related to congenital disorder of glycosylation II (CDG II) (Song 2013). Triclosan activates c-Jun/miR-218-1-3p/SLC35C1 signaling to regulate the cell viability, migration, invasion and inflammatory response of trophoblast cells (Huo et al. 2022). Elevated global fucosylation characterizes human intrahepatic cholangiocarcinoma, contributing to cell growth and migration via the upregulation of the NOTCH and EGFR/NF-kB pathways (Ament et al. 2023). SLC35C1 knockdown significantly inhibited the proliferation, migration and invasive ability of glioma cells, while SLC35C1 overexpression promoted proliferation, migration, invasion and colony formation of glioma cells (Xie et al. 2023).Mutations in the SLC35C1 gene, contributing to significant differences in fucosylation patterns, may underlie the diverse phenotypic manifestations observed in leukocyte adhesion deficiency type II patients (Skurska et al. 2024).
Example: SLC35C1 of Homo sapiens [Animals]
Substrates: GDP-fucose
Protein: SLC35C1 (Q96A29) - GDP-fucose transporter 1 - Homo sapiens (Human) - 7 TMS - Golgi apparatus membrane / Multi-pass membrane protein
OMIM: 266265, 605881
PMIDs: 11326279, 11326280, 14702039, 15489334
Pfam: PF00892, PF03151

2.A.7.16.2  Golgi GDP-fucose-specific transporter, Gfr or CG9620 (Luhn et al., 2004). It is required for glycan fucosylation and can also fucosylate NOTCH, a transmembrane cell fate determining receptor (Ishikawa et al. 2010). Another transporter, the endoplasmic reticular Efr (TC# 2.A.7.10.4), can also fucoslyate NOTCH but not glycans.
Example: Gfr or CG9620 of Drosophila melanogaster (Q9VHT4) [Animals]
Substrates: GDP-fucose
Protein: Gfr (Q9VHT4) - GDP-fucose transporter, Golgi - Drosophila melanogaster (Fruit fly) - 10 TMS - Golgi apparatus membrane / Multi-pass membrane protein
PMIDs: 10731132, 12537572
Pfam: PF03151

2.A.7.16.3  Uncharacterized transporter C22F8.04YeastSPAC22F8.04 of Schizosaccharomyces pombe
Protein: SPAC22F8.04 (Q9UUI8) - Uncharacterized transporter C22F8.04 - Schizosaccharomyces pombe (strain 972 / ATCC 24843) (Fission yeast) - 10 TMS - Membrane / Multi-pass membrane protein
PMIDs: 11859360, 10759889
Pfam: PF03151

Subfamily 2.A.7.17: The Aromatic Amino Acid/Paraquat Exporter (ArAA/P-E) Family

2.A.7.17.1  Aromatic amino acid exporter (exports Phe, Tyr, Trp, and their toxic analogues (Doroshenko et al., 2007)). Also called the paraquat (methyl viologen) exporter, YddG (also exports benzyl viologen and possibly L-alanine; Hori et al., 2011). The topology of YddG has been shown to be 10 TMSs with N- and C- termini on the inside (Airich et al., 2010).
Example: YddG of Salmonella typhimurium [Gram-negative proteobacteria]
Substrates: phenylalanine, tryptophan, tyrosine
Protein: V2FAS1 - Aromatic amino acid exporter - Salmonella enterica subsp. enterica serovar Bareilly str. CFSAN000197 - 10 TMS

2.A.7.17.2  General amino acid exporter (probably including aromatic amino acids as well as thr, met lys, glu and others), YddG. Its topology with 10 TMSs and both the N- and C-termini inside has been established (Airich et al. 2010). This system has been used for the export of tryptophan for commercial purposes (Wang et al. 2013). The 3-d structures (PD# 5I20) of a homologue (TC# 2.A.7.3.66) has been determined at 2.4 Å resolution, showing the outward facing conformation of a basket shaped structure with a central substrate binding cavity (Tsuchiya et al. 2016). Mutants of the yddG gene can export phenylalanine (Radi et al. 2022).
Example: YddG of Escherichia coli [Proteobacteria]
Substrates: glutamate(2-), lysine, amino acid, methionine, histidine, phenylalanine, tryptophan, tyrosine, threonine
Protein: yddG (P46136) - Aromatic amino acid exporter YddG - Escherichia coli (strain K12) - 10 TMS - Cell inner membrane / Multi-pass membrane protein
PMIDs: 9097039, 9278503, 16738553, 1834669, 7567469, 15919996, 17784858, 21042032
Pfam: PF00892

Subfamily 2.A.7.18: The Choline Uptake Transporter (LicB-T) Family

2.A.7.18.1  The high-affinity choline uptake transporter, LicBBacteriaLicB of Haemophilus influenzae (AAC23188)
Substrates: choline
Protein: licB (P14182) - Protein LicB - Haemophilus influenzae (strain ATCC 51907 / DSM 11121 / KW20 / Rd) - 10 TMS - Apical cell membrane / Multi-pass membrane protein
PMIDs: 2479481, 7542800
Pfam: PF00892

2.A.7.18.2  The archaeal putative permease MttP 353 aas (lMA0530) possibly a methyl amine uptake porter; D.J. Ferguson, personal communication) (10 putative TMSs)
Example: MttP of Methanosarcina acetivorans (Q8TTA7) [Archaeal]
Substrates: methylamine
Protein: MA_RS02780 (Q8TTA7) - Transmembrane protein MttP - Methanosarcina acetivorans (strain ATCC 35395 / DSM 2834 / JCM 12185 / C2A) - 10 TMS
PMIDs: 11932238
Pfam: PF00892

2.A.7.18.3  The archael putative permease MttP2 (MA0929) (possibly a methyl amine uptake porter; D.J Ferguson, personal communication). (9 putative TMSs; The N-terminal TMS may be missing).
Example: MttP2 of Methanosarcina acetivorans (Q8TS76) [Archaeal]
Substrates: methylamine
Protein: Q8TS76 - Transmembrane protein MttP - Methanosarcina acetivorans - 9 TMS - Secreted
PMIDs: 11932238
Pfam: PF00892

2.A.7.18.4  LicB-T family member
Example: LicB-T family member of Streptomyces coelicolor [Actinobacteria]
Substrates: choline

Subfamily 2.A.7.19: The Nucleobase Uptake Transporter (NBUT) Family

2.A.7.19.1  Allantoin permease, UPS1 (may also transport uracil and 5-fluorouracil) (10 TMSs) (Schmidt et al., 2004)PlantsUPS1 of Phaseolus vulgaris (French bean) (AAS19930)
Substrates: allantoin, uracil, 5-fluorouracil
Protein: Q6S9Z3 - Allantoin permease - Phaseolus vulgaris (Kidney bean) (French bean) - 10 TMS - Cell membrane / Multi-pass membrane protein
PMIDs: 14764906

2.A.7.19.2  The uptake transporter for allantoin (Km = 50 μM) and other oxo derivatives of nitrogen heterocyclic compounds, UPS1 (ureide:H+ symport permease) (10 TMSs; 5 paralogues in Arabidopsis). Also transports purine degradation products such as uric acid and xanthine but not adenine (Desimone et al., 2002).
Example: UPS1 of Arabidopsis thaliana (Q9ZPR7) [Plants]
Substrates: allantoin, 7,9-dihydro-1H-purine-2,6,8(3H)-trione, 9H-xanthine
Protein: UPS1 (Q9ZPR7) - Ureide permease 1 - Arabidopsis thaliana (Mouse-ear cress) - 10 TMS - Membrane / Multi-pass membrane protein
PMIDs: 11971139, 10617197

2.A.7.19.3  Ureide Permease 5, UPS5 of 415 aas and 10 TMSs. Proton-coupled transporter that transports a wide spectrum of oxo derivatives of heterocyclic nitrogen compounds, including allantoin, uric acid and xanthine, but not adenine. UPS5 mediates transport of uracil and 5-fluorouracil (a toxic uracil analog) (Schmidt et al. 2006). Allantoin accumulation mediated by UPS5 confers salt stress tolerance (Lescano et al. 2016). AtUPS5-Long and AtUPS5-Short localization indicates that they play different roles in allantoin distribution between subcellular compartments. Thus, Lescano et al. 2019 predict that under non-stress conditions UPS5L and UPS5S may function in allantoin degradation pathway for nutrient recycling, whereas under stress conditions, both splice variants are involved in cell export via vesicles of the secretory pathway, allowing allantoin translocation from roots to shoots.
Example: UPS5 of Arabidopsis thaliana (Mouse-ear cress)
Substrates: N-acylurea, allantoin, uracil, 5-fluorouracil, 7,9-dihydro-1H-purine-2,6,8(3H)-trione, 9H-xanthine
Protein: UPS5 (Q93Z75) - Ureide permease 5 - Arabidopsis thaliana (Mouse-ear cress) - 10 TMS - Membrane / Multi-pass membrane protein

2.A.7.19.4  Ureide permease 2, UPS2, of 398 aas and 10 TMSs. Proton-coupled transporter that transports a wide spectrum of oxo derivatives of heterocyclic nitrogen compounds, including allantoin, uric acid and xanthine, but not adenine. Mediates high affinity transport of uracil and 5-fluorouracil (a toxic uracil analog). Mediates transport of free pyrimidines and may function during early seedling development in salvage pathways, by the utilization of pyrimidines from seed storage tissue (Schmidt et al. 2004). Km for uracil = 6 μM; for xanthine = 24 μM; for allantoin = 26 μM.
Example: Ups2 of Arabidopsis thaliana
Substrates: allantoin, pyrimidine, uracil, 5-fluorouracil, 7,9-dihydro-1H-purine-2,6,8(3H)-trione, 9H-xanthine
Protein: UPS2 (Q9ZQ89) - Ureide permease 2 - Arabidopsis thaliana (Mouse-ear cress) - 10 TMS - Membrane / Multi-pass membrane protein

2.A.7.19.5  Ureide permease 1-like protein of 483 aas and 8 TM
Example: Ureide permease 1 of Prosopis alba
Substrates: N-acylurea
Protein: XP_028778172.1 - ureide permease 1-like - Prosopis alba - 8 TMS

Subfamily 2.A.7.20: The Chloroquine Resistance Transporter (PfCRT) Family

2.A.7.20.1  Chloroquine resistance transporter, PfCRT. Martin et al. (2009) have demonstrated Chloroquine transport via PfCRT. It co-transports chloroquine (CQ) or piperaquine (PPQ) and Hout of the digestive vacuole (and hence away from its site of action) via a mutant form of the parasite's CRT (Lehane and Kirk, 2010). Many mutations give rise to resistance (Tan et al. 2014; Buppan et al. 2018). The orthologue in P. vivax is 73% identical to the P. faciparum protein and has the same function (et al. 2006). It is inhibited by verapamil, quinine, saquinavir and dibemethin 6a (Meier et al. 2018). TMS1 is involved in substrate selectivity and catalyzes chroroquine efflux (Antony et al. 2018). The vacuolar-half and membrane-spanning domains (especially TMS9) of PfCRT are more conserved, suggesting that its physiological substrate is expelled out of the parasite digestive vacuole. In the PfCRT occluded state, some evolutionary conserved sites, including positions related to drug resistance mutations, participate in a putative binding pocket located at the core of the PfCRT membrane-spanning domain (Coppée et al. 2020). pH-dependence of the P. falciparum chloroquine resistance transporter is linked to the transport cycle (Berger et al. 2023). Several proteases are localized to the digestive vacuole and these proteases sequentially breakdown hemoglobin into small peptides, dipeptides, and amino acids. The peptides are exported into the host cytoplasm via the chloroquine-resistance transporter and an amino acid transporter has also been identified on the digestive vacuole membrane (Wiser 2024). Deletion of the chloroquine resistance transporter gene confers reduced piperaquine susceptibility to the rodent malaria parasite Plasmodium berghei (Hirai et al. 2025).
Example: PfCRT of Plasmodium falciparum (AF495378) [Protozoans]
Substrates: hydron, chloroquine
Protein: CRT (Q9N623) - Chloroquine resistance transporter - Plasmodium falciparum - 10 TMS - Vacuole membrane / Multi-pass membrane protein
PMIDs: 11090624, 15383277, 18165517, 14576108, 15258157, 11752204, 17163969
Pfam: PF00892

2.A.7.20.2  Crt homologue 1 (Chloroquine resistance transporter paralogue 1) (DdCRTp1)
Example: Crtp1 of Dictyostelium discoideum [Amoeba]
Substrates: chloroquine
Protein: crtp1 (Q9GSB0) - Crt homolog 1 - Dictyostelium discoideum (Social amoeba) - 12 TMS - Cytoplasmic vesicle membrane / Multi-pass membrane protein
PMIDs: 11343215, 12097910, 15875012, 15883156, 16987557
Pfam: PF08627, PF03151

2.A.7.20.3  Uncharacterized protein of 384 aas and 11 TMSs
Example: UP of Chlamydomonas reinhardtii (Chlamydomonas smithii)
Protein: A8HQH0 - Predicted protein - Chlamydomonas reinhardtii - 11 TMS

2.A.7.20.4  Chloroplastic chloroquine resistance transporter-1 of 447 aas and 10 TMSs, Clt-1. Involved in thiol transport from the plastid to the cytosol. Transports both glutathione (GSH) and its precursor, gamma-glutamylcysteine (gamma-EC). Exhibits some functional redundancy with CLT3 in maintaining the root GSH pool (Maughan et al. 2010).
Example: Clt-1 of Arabidopsis thaliana (Mouse-ear cress)
Substrates: chloroquine
Protein: CLT1 (Q058P6) - Protein CLT1, chloroplastic - Arabidopsis thaliana (Mouse-ear cress) - 10 TMS - Plastid / Multi-pass membrane protein

2.A.7.20.5  Chloroquine resistance transporter, Crt, of 421 aas and 10 TMSs. It is 76% identical to 2.A.7.20.1. Genetic analyses have been performed (Pimpat et al. 2020).
Example: Crt of Plasmodium malariae
Substrates: chloroquine
Protein: SBT74720.1 - chloroquine resistance transporter, putative - Plasmodium malariae - 11 TMS

Subfamily 2.A.7.21: The 5 TMS Bacterial/Archaeal Transporter-2 (BAT2) Family

2.A.7.21.1  The putative toxoflavin exporter, ToxF (co-transcribed with an RND-type toxoflavine exporter, ToxGHI; TC# 2.A.6.2.20) and reglated by a LysR transcription factor, ToxR coordinately with the toxoflavin biosynthetic enzymes (Kim et al. 2004).
Example: ToxF of Burkholderia glumae (AAV52811) [Bacteria]
Protein: Q4VSJ2 - ToxF - Burkholderia glumae (Pseudomonas glumae) - 5 TMS - Membrane / Multi-pass membrane protein
Pfam: PF04657

2.A.7.21.2  Putative exporterBacteriaYdcZ of E. coli (P76111)
Protein: ydcZ (P76111) - Inner membrane protein YdcZ - Escherichia coli (strain K12) - 5 TMS - Cell inner membrane / Multi-pass membrane protein
PMIDs: 9278503, 16738553, 15919996
Pfam: PF04657

2.A.7.21.3  Putative exporterArchaeaPutative exporter of Methanococcus maripaludis (CAF29821)
Protein: Q6M0K5 - Puttaive exporter - Methanococcus maripaludis - 5 TMS - Cell inner membrane / Multi-pass membrane protein
PMIDs: 15466049
Pfam: PF04657

2.A.7.21.4  The orotate transporter, OroP (Defoor et al., 2007) (also, transports 5-fluoroorotate)BacteriaOroP of Lactococcus lactis (Q3SAW5)
Substrates: orotate
Protein: Q3SAW5 - OroP - Lactococcus lactis subsp. lactis bv. diacetylactis - 10 TMS - Membrane / Multi-pass membrane protein
PMIDs: 17975072
Pfam: PF04657

2.A.7.21.5  Heterodimeric SMR-like transporter with subunits of 144 and 151 aas and 4 TMSs each. The two encoding genes map adjacent to a LysR transcription factor and on the other side, to a RhtB homologue, that possibly exports serine, threonine, homoserine and/or homoserine lactones. Could function in the uptake of a quorum sensing acylhomoserine lactone.
Example: UP of Klebsiella oxytoca [Proteobacteria]
Proteins: G8WDN2 - Uncharacterized protein - Klebsiella oxytoca (strain ATCC 8724 / DSM 4798 / JCM 20051 / NBRC 3318 / NRRL B-199 / KCTC 1686) - 4 TMS; G8WDN3 - Uncharacterized protein - Klebsiella oxytoca (strain ATCC 8724 / DSM 4798 / JCM 20051 / NBRC 3318 / NRRL B-199 / KCTC 1686) - 4 TMS

2.A.7.21.6  Uncharacterized protein of 159 aas and 5 TMSs.
Example: UP of Deinococcus maricopensis [Deinococcus/Thermus]
Protein: E8UAP7 - Uncharacterized protein - Deinococcus maricopensis (strain DSM 21211 / LMG 22137 / NRRL B-23946 / LB-34) - 5 TMS

2.A.7.21.7  Putative transporter of 339 aas and 10 TMSs, encoded within an operon with a polyketide cyclase/dehydrase. Possibly a polyketide exporter.
Example: Transporter of Isoptericola variabilis [Actinobacteria]
Substrates: polyketide
Protein: F6FW65 - Putative uncharacterized protein - Isoptericola variabilis (strain 225) - 10 TMS

2.A.7.21.8  Transporter of unknown function of 143 aas and 5 TMSs. Its gene maps near a thioredoxin domain-containing oxidoreductase that may act on glycine, sarcosine and/or betaine. Possibly the transporter acts on one of these substrates.
Example: Transporter of Clostridium acetobutylicum [Firmicutes]
Protein: Q97DD1 - Uncharacterized conserved membrane protein - Clostridium acetobutylicum (strain ATCC 824 / DSM 792 / JCM 1419 / LMG 5710 / VKM B-1787) - 5 TMS

2.A.7.21.9  Putative transporter encoded within a probable operon with a ser-tRNA synthetase, serine biosynthesis enzymes, a peptidase and a MarC transporter. May be an exporter of serine.
Example: Putative serine transporter of Deferribacter desulfuricans [Proteobacteria]
Substrates: serine
Protein: D3P9M1 - Uncharacterized protein - Deferribacter desulfuricans (strain DSM 14783 / JCM 11476 / NBRC 101012 / SSM1) - 5 TMS

Subfamily 2.A.7.22: The 4 TMS Small Multidrug Resistance-2 (SMR2) Family

2.A.7.22.1  4-amino-4-deoxy-L-arabinose phosphoundecaprenol flippase, ArnEF [ArnE, 111aas; 4 TMSs; PmrL; YfbW] [ArnF, 128aas; 4 TMSs; PmrM; YfbJ] Functions in modification of lipid A during biosynthesis of lipopolysaccharide. Required for resistance to polymyxin and cationic antimicrobial peptides (Yan et al., 2007).
Example: ArnEF of E. coli ArnE (Q47377) ArnF (P76474) [Bacteria]
Substrates: polymyxin
Proteins: arnE (Q47377) - Probable 4-amino-4-deoxy-L-arabinose-phosphoundecaprenol flippase subunit ArnE - Escherichia coli (strain K12) - 4 TMS - Cell inner membrane / Multi-pass membrane protein; arnF (P76474) - Probable 4-amino-4-deoxy-L-arabinose-phosphoundecaprenol flippase subunit ArnF - Escherichia coli (strain K12) - 4 TMS - Cell inner membrane / Multi-pass membrane protein
PMIDs: 9278503, 16738553, 8626063, 15919996, 17928292, 15569938
Pfam: PF00892

2.A.7.22.2  The undecaprenyl phosphate-α-aminoarabinose flippase ArnE/ArnF heterodimer from the cytoplasm to the periplasm (Yan et al., 2007).
Example: ArnEF flippase of Salmonella typhi ArnE (P81891) ArnF (125aas; Q8Z537) [Bacteria]
Substrates: arabinose phosphate
Proteins: arnF (Q8Z537) - Probable 4-amino-4-deoxy-L-arabinose-phosphoundecaprenol flippase subunit ArnF - Salmonella typhi - 4 TMS - Cell inner membrane / Multi-pass membrane protein; arnE (P81891) - Probable 4-amino-4-deoxy-L-arabinose-phosphoundecaprenol flippase subunit ArnE - Salmonella typhi - 3 TMS - Cell inner membrane / Multi-pass membrane protein
PMIDs: 11677608, 12644504, 10075419

2.A.7.22.3  Uncharacterized protein of 130 aas and 4 TMSs
Example: UP of Spirochaeta smaragdina
Protein: E1R853 - Uncharacterized protein - Spirochaeta smaragdinae (strain DSM 11293 / JCM 15392 / SEBR 4228) - 4 TMS

Subfamily 2.A.7.23: The Putative Tryptophan Efflux (Trp-E) Family

2.A.7.23.1  
Substrates: tryptophan

2.A.7.23.2  
Substrates: polar amino acid

Subfamily 2.A.7.24: The Thiamine Pyrophosphate Transporter (TPPT) Family

2.A.7.24.1  The mitochondrial thiamine-repressible putative thiamine pyrophosphate (TPP) transporter, Thi74 (370 aas; 10 TMSs in a 2 + 8 arrangement) (Mojzita and Hohmann, 2006)YeastThi74 of Saccharomyces cerevisiae (Q04083)
Substrates: thiamine(1+) diphosphate
Protein: THI74 (Q04083) - Thiamine-repressible mitochondrial transport protein THI74 - Saccharomyces cerevisiae (strain ATCC 204508 / S288c) (Baker's yeast) - 10 TMS - Mitochondrion membrane / Multi-pass membrane protein
PMIDs: 9169867, 12524434, 16850348, 16847258
Pfam: PF00892

2.A.7.24.2  The DUF6-domain transporter homologue, TrH1 Slime moldTrH1 of Dictyostelium discoideum (Q54E05)
Protein: DDB_G0291888 (Q54E05) - TrH1 - Dictyostelium discoideum AX4 - 9 TMS - Mitochondrion membrane / Multi-pass membrane protein
PMIDs: 15875012

2.A.7.24.3  The DUF6-domain transporter homologue, TrH2 (392 aas; 10 TMSs in a 2 + 4 + 4 arrangement)AnimalsTrH2 of Caenorhabditis elegans (Q95XC7)
Protein: Y73B6BL.31 (Q95XC7) - TrH2 - Caenorhabditis elegans - 10 TMS - Mitochondrion membrane / Multi-pass membrane protein
PMIDs: 9851916
Pfam: PF03151

2.A.7.24.4  The At3g07080 DUF6 domain transporter homologuePlantsAt3g07080 of Arabidopsis thaliana (Q9SFT8)
Protein: AT3G07080 (Q9SFT8) - At3g07080 - Arabidopsis thaliana (Mouse-ear cress) - 8 TMS - Mitochondrion membrane / Multi-pass membrane protein
PMIDs: 11130713

2.A.7.24.5  Uncharacterized vacuolar membrane protein YML018CFungiYML018C of Saccharomyces cerevisiae
Protein: YML018C (Q03730) - Uncharacterized vacuolar membrane protein YML018C - Saccharomyces cerevisiae (strain ATCC 204508 / S288c) (Baker's yeast) - 10 TMS - Vacuole membrane / Multi-pass membrane protein
PMIDs: 9169872, 17322287, 14562095, 14562106, 16847258, 17330950, 18407956
Pfam: PF08449

2.A.7.24.6  The DUF6-domain-containing solute carrier family 35, member F5 (523 aas; 10 TMSs, in a 2 + 4 + 4 TMS arrangement. Expression patterns in various tissues have been studied (Nishimura et al. 2009). The oncomiR effect of miR-369-3p may be mediated through disrupting the nucleotide sugar transport activity, and that SLC35F5 is a key effector of this chemoresistance-promoting activity (Hao et al. 2017).
Example: SLC35F5 of Homo sapiens [Animals]
Protein: SLC35F5 (Q8WV83) - Solute carrier family 35 member F5 - Homo sapiens (Human) - 10 TMS - Membrane / Multi-pass membrane protein
PMIDs: 12975309, 14702039, 15815621, 15489334, 16477629
Pfam: PF00892

2.A.7.24.7  DUF6 domain-containing protein with 150aa N-terminal hydrophilic extension
Example: DUF6 protein of Trichophyton equinum (F2PXJ5) [Fungi]
Protein: F2PXJ5 - DUF6 domain-containing protein - Trichophyton equinum (strain ATCC MYA-4606 / CBS 127.97) (Horse ringworm fungus) - 10 TMS
Pfam: PF00892

2.A.7.24.8  The thiamin uptake transporter, SLC35F3. Involved in hypertension (Zhang et al. 2014; Zang et al. 2016). Its gene appears to play a role in the antiepileptic mood stabilization (AED-MS) treatment response, and may facilitate precision medicine in bipolar disease (Ho et al. 2020).
Example: SLC35F3 of Homo sapiens [Animals]
Substrates: thiamine(1+)
Protein: SLC35F3 (Q8IY50) - Solute carrier family 35 member F3 - Homo sapiens (Human) - 10 TMS - Membrane / Multi-pass membrane protein
PMIDs: 14702039, 16710414, 15489334
Pfam: PF00892

2.A.7.24.9  SLC family 35 member F1 (SLC35F1; also called DUF914) of 412 aas and 10 TMSs. Expression in the mouse brain has been reported (Farenholtz et al. 2019). It is a candidate gene for neurodevelopmental disorders resembling Rett syndrome (Di Fede et al. 2021).
Example: SLC35F1 of Homo sapiens [Animals]
Protein: SLC35F1 (Q5T1Q4) - Solute carrier family 35 member F1 - Homo sapiens (Human) - 10 TMS - Membrane / Multi-pass membrane protein
PMIDs: 14574404, 15489334, 17974005
Pfam: PF06027

2.A.7.24.10  SLC family 35 member F2 (SLC35F2; also called DUF914). It regulates cisplatin resistance and promotes malignant progression of pancreatic cancer by regulating RNA binding motif protein 14 (Zhang et al. 2022). SLC35F2 is the receptor of a feline leukemia virus envelope protein required for viral entry into eukaryotic cells (Swapna et al. 2024).
Example: SLC35F2 of Homo sapiens [Animals]
Protein: SLC35F2 (Q8IXU6) - Queuine/queuosine transporter SLC35F2 - Homo sapiens (Human) - 10 TMS - Membrane / Multi-pass membrane protein
PMIDs: 14702039, 15489334, 17974005, 9119394, 18691976, 19690332
Pfam: PF06027

2.A.7.24.11  SLC family 35 member F2 (SLC35F2; also called DUF914)
Example: SLC35F2 of Aspergillus fumigatus (Q4WUA9) [Animals]
Protein: Q4WUA9 - DUF914 domain membrane protein - Neosartorya fumigata (strain ATCC MYA-4609 / Af293 / CBS 101355 / FGSC A1100) - 10 TMS
PMIDs: 16372009
Pfam: PF06027

2.A.7.24.12  DUF914 protein, possibly anthocyanin-related protein-1 (Anm1)
Example: DUF914 protein of Arabidopsis thaliana (Q948Q9) [Animals]
Protein: Q948Q9 - Anthocyanin-related membrane protein 1 - Arabidopsis thaliana (Mouse-ear cress) - 10 TMS
Pfam: PF06027

2.A.7.24.13  Protein of unknown function (claimed to have extra cytoplasmic N- and C-termini (Västermark et al., 2011)). The 10 TMSs occur in a 6+4 arrangement.
Example: Unknown protein of Trypanosoma brucei (Q57UU3) [Protozoa]
Protein: Q57UU3 - Putative uncharacterized protein - Trypanosoma brucei brucei (strain 927/4 GUTat10.1) - 10 TMS
PMIDs: 16020724, 16020726
Pfam: PF06027

2.A.7.24.14  Solute carrier family 35 member F4 of 521 aas and 10 TMSs. Exposure to violence and chronic stress may increase the risk of atopic asthma through DNA methylation of this gene in airway epithelia (Yan et al. 2020).
Example: SLC35F4 of Homo sapiens [Animals]
Protein: SLC35F4 (A4IF30) - Solute carrier family 35 member F4 - Homo sapiens (Human) - 10 TMS - Membrane / Multi-pass membrane protein
PMIDs: 12508121, 15489334

2.A.7.24.15  Uncharacterized DMT superfamily homologue
Example: Uncharacterized protein of Lodderomyces elongisporus [Fungi]
Protein: A5DTV2 - Putative uncharacterized protein - Lodderomyces elongisporus (strain ATCC 11503 / CBS 2605 / JCM 1781 / NBRC 1676 / NRRL YB-4239) (Yeast) - 9 TMS

Subfamily 2.A.7.25: The NIPA Mg2+ Uptake Permease (NIPA) Family

2.A.7.25.1  The nonimprinted in Prader-Willi/Angelman syndrome, subtype 1, NIPA1 (SLC57A1) Mg2+ uptake permease (Gyimesi and Hediger 2022); it also may take up Sr2+, Fe2+, Co2+ , Zn2+ and Ba2+ (329 aas; 9 or 10 TMSs) (Quamme, 2009). A causative link between NIPA1 mutations and autosomal dominant hereditary spastic paraplegia has been demonstrated (Reed et al. 2005; Fabbro et al. 2021).
Example: NIPA of Homo sapiens (Q7RTP0) [Animals]
Substrates: barium(2+), strontium(2+), magnesium(2+), cobalt(2+), iron(2+), zinc(2+)
Protein: NIPA1 (Q7RTP0) - Magnesium transporter NIPA1 - Homo sapiens (Human) - 8 TMS - Cell membrane / Multi-pass membrane protein
OMIM: 600363, 608145
PMIDs: 14508708, 14702039, 17974005, 12805275, 16335952, 14508710, 15643603
Pfam: PF05653

2.A.7.25.2  The nonimprinted in Prader-Willi/Angelman syndrom, subtype 2, NIPA2 protein (360 aas; 9TMSs, 43% identical with NIPA1). Mg2+ transport is electrogenic, voltage-dependent, and saturable, with a KM of 0.31 mM (very selective for Mg2+). (Goytain et al. 2008). As of 2018, the function of this protein as a Mg2+ transporter was under debate (Schäffers et al. 2018).
Example: NIPA2 of Homo sapiens (Q8N8Q9) [Animals]
Substrates: magnesium(2+)
Protein: NIPA2 (Q8N8Q9) - Magnesium transporter NIPA2 - Homo sapiens (Human) - 8 TMS - Cell membrane / Multi-pass membrane protein
OMIM: 608146
PMIDs: 14508708, 14702039, 15489334
Pfam: PF05653

2.A.7.25.3  NIPA3 or NIPAL3 (SLC57A5) protein of 406 aas and 9 TMSs. Putative Mg2+ transporter
Example: NIPA3 of Homo sapiens (Q6P499) [Animals]
Substrates: magnesium(2+)
Protein: NIPAL3 (Q6P499) - NIPA-like protein 3 - Homo sapiens (Human) - 9 TMS - Membrane / Multi-pass membrane protein
PMIDs: 17974005, 16710414, 15489334, 19690332
Pfam: PF05653

2.A.7.25.4  The ichthyin (ICHN; Nipal4; Nipa4; SLC57A6) autosomal recessive congenital ichthyosis (ARCI) disease Mg2+ transport protein (466 aas; 9 TMSs). It transports Mg2+ as well as other divalent cations such as Ba2+, Mn2+, Sr2+ and Co2+, but to a much less extent than Mg2+. It may be a receptor for ligands (trioxilins A3 and B3) from the hepoxilin pathway (Lefèvre et al. 2004). Disease-causing mutations near the transport channel cavity lead to changes in channel architecture and ARCI function (Laadhar et al. 2019).
Example: ICHN of Homo sapiens (Q0D2K0) [Animals]
Substrates: barium(2+), strontium(2+), magnesium(2+), cobalt(2+), manganese(2+)
Protein: NIPAL4 (Q0D2K0) - Magnesium transporter NIPA4 - Homo sapiens (Human) - 9 TMS - Membrane / Multi-pass membrane protein
OMIM: 609383, 612281
PMIDs: 17557927, 14702039, 15372022, 15489334, 15317751
Pfam: PF05653

2.A.7.25.5  The permease-related protein (PRP) (335 aas; 9TMSs)PlantsPRP of Arabidopsis thaliana (Q9LIR9)
Protein: At3g23870 (Q9LIR9) - Probable magnesium transporter NIPA1 - Arabidopsis thaliana (Mouse-ear cress) - 9 TMS - Cell inner membrane / Multi-pass membrane protein
PMIDs: 11130713
Pfam: PF05653

2.A.7.25.6  Hypothetical protein (HP) FungiHP of Neurospora crassa (Q7RWT8)
Protein: Q7RWT8 - Putative uncharacterized protein - Neurospora crassa. - Neurospora crassa - 7 TMS - Cell inner membrane / Multi-pass membrane protein
PMIDs: 12712197
Pfam: PF05653

2.A.7.25.7  Protein AN62992 (691 aas; 9TMSs at the N-terminus (1-300 aas)). The C-terminal region (DUF803) is very hydrophilic.
Example: AN62992 of Aspergillus nidulans (Q5AZI1) [Fungi]
Protein: ANIA_06299 (Q5AZI1) - Putative uncharacterized protein - Emericella nidulans (Aspergillus nidulans) - 9 TMS - Plastid / Multi-pass membrane protein
PMIDs: 16372000
Pfam: PF05653

2.A.7.25.9  Magnesium transporter NIPA3; NIPAL1; NPAL1; SLC57A3 (NIPA-like protein 1) (Non-imprinted in Prader-Willi/Angelman syndrome region protein 3 homologue). It is a Mg2+ transporter that can also transport Sr2+, Ba2+, Fe2+ and Cu2+ (Gyimesi and Hediger 2022). The human ortholog is 87% identical to the mouse protein.
Example: Nipal1 of Mus musculus [Animals]
Substrates: magnesium(2+)
Protein: Nipal1 (Q8BMW7) - Magnesium transporter NIPA3 - Mus musculus (Mouse) - 8 TMS - Membrane / Multi-pass membrane protein
PMIDs: 16141072, 19468303, 18667602
Pfam: PF05653

2.A.7.25.10  NIPA-like protein 2, NIPAL2 or SLC57A4 Mg2+ transporter; also takes up Sr2+ and Ba2+. It is of 383 aas with 9 TMSs (Gyimesi and Hediger 2022).
Example: NIPAL2 of Homo sapiens
Substrates: barium(2+), strontium(2+), magnesium(2+)
Protein: NIPAL2 (Q9H841) - NIPA-like protein 2 - Homo sapiens (Human) - 9 TMS - Membrane / Multi-pass membrane protein

2.A.7.25.11  DUF803 domain containing protein of 935 aas and 10 TMSs, with 5 TMSs at the N-terminus and 5 TMSs at the C-terminus. It may be a Mg2+/H+ antiporter (Wunderlich 2022).
Example: DUF803 protein of Plasmodium falciparum
Substrates: magnesium(2+)
Protein: OCB88409.1 - DUF803-domain-containing protein - Sanghuangporus baumii - 10 TMS